# LCE3B
Organism: Homo sapiens
Identifier: Q5TA77
Protein name: Late cornified envelope protein 3B

Regulation collected from pathway and interaction resources:
1. AR (Androgen receptor) regulates transcription of LCE3B [HTRIdb; PMID 20610535]
2. TRIM28 (Transcription intermediary factor 1-beta) regulates transcription of LCE3B [PAZAR; PMID 17542650]
3. Binding partners, no direction known: KRTAP5-9 [HuRI, IntAct; PMID 32296183]

Intercellular roles and location: intracellular